Reaction: (S)-2-Hydroxyglutarate + L-2-Hydroxyglutarate oxidase <-> Enzyme-ligand complex (SABIO-RK)

Escherichia coli: (S)-2-hydroxy-acid oxidase (EC 1.1.3.15), lhgD (P37339). Source: Identification of Escherichia coli YgaF as an L-2-hydroxyglutarate oxidase (PMID 18390652).
  - L-2-Hydroxyglutarate oxidase + (S)-2-Hydroxyglutarate => Enzyme-ligand complex; cofactor FAD